A drug

Properties:
- Formula: C33H50O4S2
- Exact mass: 574.3151
- Mol weight: 574.88

Efficacy:
- Anti-inflammatory, Antioxidant

Targets:
- VCAM1

Pathways of the targets:
- Cell adhesion molecules (hsa04514)
- TNF signaling pathway (hsa04668)

This drug is Camobucol (USAN/INN).
KEGG drug D06570

Classification:
- Target-based classification of drugs > Cell surface molecules and ligands > Cell adhesion molecules: Ig superfamiy > CAMs > VCAM1

Comment:
- Treatment of inflammatory diseases

Cross-references:
- CAS: 216167-92-9
- PubChem: 47208226
- LigandBox: D06570
